Reaction: sn-glycero-3-phospho-(1'-rac-glycerol) + Acyl phosphatidylglycerol (n-C14:0) = 2-tetradecanoyl-sn-glycero-3-phospho-(1'-sn-glycerol) + Phosphatidylglycerol (ditetradecanoyl, n-C14:0)
Mass and charge balanced.
Compounds:
- sn-glycero-3-phospho-(1'-rac-glycerol) (MNXM1106891; chebi:84515), C6H14O8P, charge -1, SMILES O=P([O-])(OCC(O)CO)OC[C@H](O)CO
- Acyl phosphatidylglycerol (n-C14:0) (MNXM735476; biggM:apg140), C48H92O11P, charge -1, SMILES CCCCCCCCCCCCCC(=O)OCC(O)COP(=O)([O-])OCC(COC(=O)CCCCCCCCCCCCC)OC(=O)CCCCCCCCCCCCC
- 2-tetradecanoyl-sn-glycero-3-phospho-(1'-sn-glycerol) (MNXM34739; slm:000046424), C20H40O9P, charge -1, SMILES CCCCCCCCCCCCCC(=O)O[C@H](CO)COP(=O)([O-])OC[C@@H](O)CO
- Phosphatidylglycerol (ditetradecanoyl, n-C14:0) (MNXM737417; biggM:pg140), C34H66O10P, charge -1, SMILES CCCCCCCCCCCCCC(=O)OCC(COP(=O)([O-])OCC(O)CO)OC(=O)CCCCCCCCCCCCC

The same reaction in each source database:
- BiGG: Acyl phosphatidylglycerol (n-C14:0) + Glycerophosphoglycerol = 2-Acyl-sn-glycero-3-phosphoglycerol (n-C14:0) + Phosphatidylglycerol (ditetradecanoyl, n-C14:0)

Names: Lysophospholipase L2 (acyltransferase, 2-acyl-glycerophosphoglycerol, n-C14:0)

Source identifiers: BiGG LPLIPAL2ATG140
MetaNetX MNXR101177
